# 2,6-Dibromophenol <=> 2,6-Dibromohydroquinone
KEGG reaction R07784

Equation
2,6-Dibromophenol <=> 2,6-Dibromohydroquinone

Compounds
2,6-Dibromophenol (C16247, C6H4Br2O)
2,6-Dibromohydroquinone (C16248, C6H4Br2O2)

Substrate-product pairs
2,6-Dibromophenol / 2,6-Dibromohydroquinone (RC00490)

Pathways
Fluorobenzoate degradation (map00364)
Microbial metabolism in diverse environments (map01120)
Degradation of aromatic compounds (map01220)

Comment
unclear reaction
